Class: ion channel

Ligands:
Endogenous: Ca2+ (inhibitor, non-selective; human; blocked by raising external Ca2+)
Approved drug: flufenamic acid (inhibitor, non-selective; human)
carbenoxolone (inhibitor, non-selective; human)
octanol (inhibitor, non-selective; human)

Target: Cx23
Family: Connexins and Pannexins
Genes: human GJE1; mouse Gje1; rat Gje1